MNXR137097: D-Glucose 1-phosphate transport via proton symport

Reaction: PMF (MNXM01) [side 1] + alpha-D-glucose 1-phosphate (MNXM1364214) [side 1] = PMF (MNXM01) [side 2] + alpha-D-glucose 1-phosphate (MNXM1364214) [side 2]
Mass and charge balanced. Transport between compartments.
Compounds:
- PMF (MNXM01; mnx:PMF), H, charge 1, SMILES [H+]
- alpha-D-glucose 1-phosphate (MNXM1364214; chebi:58601), C6H11O9P, charge -2, SMILES O=P([O-])([O-])O[C@H]1O[C@H](CO)[C@@H](O)[C@H](O)[C@H]1O

The same reaction in each source database:
- ModelSEED rxn12582 (D-Glucose 1-phosphate transport via proton symport): H+ [outside] + Glucose-1-phosphate [outside] = H+ [inside] + Glucose-1-phosphate [inside]
